Reaction: CMP (MNXM1103302) + Phosphatidylinositol (homo sapiens, C16:0, C18:1) (MNXM147260) = myo-inositol (MNXM1105941) + CDP diacylglycerol (homo sapiens, C16:0, C18:1) (MNXM148142)
Not balanced or not checked.
Compounds:
- CMP (MNXM1103302; chebi:60377), C9H12N3O8P, charge -2, SMILES NC1=NC(=O)N([C@@H]2O[C@H](COP(=O)([O-])[O-])[C@@H](O)[C@H]2O)C=C1
- Phosphatidylinositol (homo sapiens, C16:0, C18:1) (MNXM147260; biggM:pail_hs_16_0_18_1)
- myo-inositol (MNXM1105941; chebi:17268), C6H12O6, charge 0, SMILES O[C@H]1[C@H](O)[C@@H](O)[C@H](O)[C@@H](O)[C@H]1O
- CDP diacylglycerol (homo sapiens, C16:0, C18:1) (MNXM148142; biggM:cdpdag_hs_16_0_18_1)

The same reaction in each source database:
- BiGG: CMP C9H12N3O8P + H+ + Phosphatidylinositol (homo sapiens, C16:0, C18:1) = Myo-Inositol + CDP diacylglycerol (homo sapiens, C16:0, C18:1)

Names: Phosphatidylinositol synthase (Homo sapiens, C16:0, C18:1)

Source identifiers: BiGG CDIPTr_16_0_18_1
MetaNetX MNXR96530
